Regulon: IHF regulon
Organism: Escherichia coli str. K-12 substr. MG1655
Source: Abasy Atlas

Activated targets (140):
- pstS (b3728), phosphate ABC transporter - periplasmic binding protein: strong evidence
- pstC (b3727), phosphate ABC transporter - membrane subunit: strong evidence
- pstA (b3726), phosphate ABC transporter - membrane subunit: strong evidence
- gltA (b0720), citrate synthase monomer: strong evidence
- sufB (b1683), SufB component of SufBCD Fe-S cluster scaffold complex: strong evidence
- fis (b3261), Fis: strong evidence
- yjbE (b4026), predicted protein: strong evidence
- sufA (b1684), Fe-S cluster assembly, scaffold protein: strong evidence
- sufE (b1679), sulfur acceptor for SufS cysteine desulfurase: strong evidence
- sufS (b1680), L-cysteine desulfurase: strong evidence
- pspE (b1308), thiosulfate sulfurtransferase: strong evidence
- hycD (b2722), hydrogenase 3, membrane subunit: strong evidence
- hycE (b2721), hydrogenase 3, large subunit: strong evidence
- hycF (b2720), formate hydrogenlyase complex iron-sulfur protein: strong evidence
- tdcF (b3113), predicted enamine/imine deaminase: strong evidence
- hypD (b2729), HypD, scaffold protein for assembly of the Fe-(CN)2CO cofactor: strong evidence
- hypA (b2726), accessory protein for nickel incorporation into hydrogenase 3: strong evidence
- hypC (b2728), HypC, protein involved in hydrogenase 3 maturation: strong evidence
- hypB (b2727), accessory protein for nickel incorporation into hydrogenase isoenzymes: strong evidence
- hycC (b2723), hydrogenase 3, membrane subunit: strong evidence
- dps (b0812), stationary phase nucleoid protein that sequesters iron and protects DNA from damage: strong evidence
- hycB (b2724), hydrogenase 3, Fe-S subunit: strong evidence
- pstB (b3725), phosphate ABC transporter - ATP binding subunit: strong evidence
- dppA (b3544), dipeptide ABC transporter - periplasmic binding protein: strong evidence
- dppB (b3543), dipeptide ABC transporter - putative membrane subunit: strong evidence
- hemA (b1210), glutamyl-tRNA reductase: strong evidence
- dppD (b3541), dipeptide ABC transporter - putative ATP binding subunit: strong evidence
- dppF (b3540), dipeptide ABC transporter - putative ABC binding subunit: strong evidence
- glcD (b2979), glycolate oxidase, predicted FAD-linked subunit: strong evidence
- yeiL (b2163), YeiL DNA-binding transcriptional activator: strong evidence
- dppC (b3542), dipeptide ABC transporter - putative membrane subunit: strong evidence
- proX (b2679), glycine betaine / proline ABC transporter - periplasmic binding protein: strong evidence
- proW (b2678), glycine betaine / proline ABC transporter - membrane subunit: strong evidence
- atoE (b2223), predicted short chain fatty acid transporter: strong evidence
- cysH (b2762), CysH: strong evidence
- b4441, ncRNA: strong evidence
- cysJ (b2764), sulfite reductase, flavoprotein subunit: strong evidence
- folA (b0048), dihydrofolate reductase: strong evidence
- yjbG (b4028), conserved protein: strong evidence
- cysI (b2763), sulfite reductase, hemoprotein subunit: strong evidence
- prfA (b1211), peptide chain release factor RF1: strong evidence
- yjbF (b4027), predicted lipoprotein: strong evidence
- dcuD (b3227), YhcL DcuC transporter: strong evidence
- hipA (b1507), serine/threonine kinase HipA: strong evidence
- atoB (b2224), AtoB: strong evidence
- uspA (b3495), universal stress global stress response regulator: strong evidence
- rpoH (b3461), RNA polymerase, sigma 32 (sigma H) factor: strong evidence
- csgE (b1039), curli transport specificity factor: strong evidence
- sra (b1480), 30S ribosomal subunit protein S22: strong evidence
- fnr (b1334), FNR: strong evidence
- yadV (b0140), probable pilin chaperone similar to PapD: strong evidence
- atoD (b2221), acetyl-CoA:acetoacetyl-CoA transferase, α subunit: strong evidence
- glcE (b4468), glycolate oxidase, predicted FAD-binding subunit: strong evidence
- glcF (b4467), glycolate oxidase, predicted iron-sulfur subunit: strong evidence
- glcG (b2977), conserved protein: strong evidence
- gltD (b3213), glutamate synthase, small subunit: strong evidence
- glcB (b2976), malate synthase G: strong evidence
- gltF (b3214), periplasmic protein: strong evidence
- htrE (b0139), putative outer membrane usher protein: strong evidence
- sgbH (b3581), 3-keto-L-gulonate 6-phosphate decarboxylase: strong evidence
- pspH, ncRNA: strong evidence
- pspG (b4050), phage shock protein G: strong evidence
- rtcB (b3421), RNA ligase: strong evidence
- rtcA (b4475), RNA 3'-terminal phosphate cyclase: strong evidence
- pspD (b1307), peripheral inner membrane phage-shock protein: strong evidence
- pspC (b1306), PspC transcriptional regulator; toxin of a PspC-PspB toxin-antitoxin pair: strong evidence
- pspB (b1305), stimulates PspC-mediated transcriptional activation of the psp operon; antitoxin of a PspC-PspB toxin-antitoxin pair: strong evidence
- pspA (b1304), regulatory protein for the phage shock protein operon: strong evidence
- sgbU (b3582), predicted L-xylulose 5-phosphate 3-epimerase: strong evidence
- yjbH (b4029), predicted porin: strong evidence
- sgbE (b3583), L-ribulose-5-phosphate 4-epimerase: strong evidence
- paaG (b1394), predicted ring 1,2-epoxyphenylacetyl-CoA isomerase (oxepin-CoA forming): strong evidence
- prmC (b1212), protein-(glutamine-N5) methyltransferase: strong evidence
- pflB (b0903), PflB: strong evidence
- proV (b2677), glycine betaine / proline ABC transporter - ATP binding subunit: strong evidence
- phoU (b3724), negative regulator of the pho regulon: strong evidence
- fhlA (b2731), FhlA transcriptional activator: strong evidence
- focA (b0904), formate channel FocA: strong evidence
- tdcE (b3114), 2-ketobutyrate formate-lyase/pyruvate formate-lyase 4, inactive: strong evidence
- tdcD (b3115), propionate kinase: strong evidence
- tdcG (b4471), L-serine deaminase III: strong evidence
- tdcA (b3118), TdcA DNA-binding transcriptional activator: strong evidence
- hycA (b2725), regulator of the transcriptional regulator FhlA: strong evidence
- tdcC (b3116), serine / threonine:H+ symporter TdcC: strong evidence
- tdcB (b3117), TdcB: strong evidence
- hycH (b2718), protein required for maturation of hydrogenase 3: strong evidence
- hycI (b2717), hydrogenase 3 maturation protease: strong evidence
- sufD (b1681), SufD component of SufBCD Fe-S cluster scaffold complex: strong evidence
- ibpB (b3686), small heat shock protein IbpB: strong evidence
- csgG (b1037), curli secretion channel: strong evidence
- csgF (b1038), curli assembly component: strong evidence
- yiaK (b3575), 2,3-diketo-L-gulonate reductase monomer: strong evidence
- atoA (b2222), acetyl-CoA:acetoacetyl-CoA transferase, β subunit: strong evidence
- yiaM (b3577), 2,3-diketo-L-gulonate:Na+ symporter - membrane subunit: strong evidence
- yiaL (b3576), conserved protein: strong evidence
- yiaO (b3579), 2,3-diketo-L-gulonate:Na+ symporter - periplasmic binding protein: strong evidence
- yiaN (b3578), 2,3-diketo-L-gulonate:Na+ symporter - membrane subunit: strong evidence
- fimH (b4320), minor fimbrial subunit, D-mannose specific adhesin: strong evidence
- lyx (b3580), L-xylulose kinase: strong evidence
- narS, ncRNA: strong evidence
- narI (b1227), nitrate reductase A, γ subunit: strong evidence
- narH (b1225), nitrate reductase A, β subunit: strong evidence
- narK (b1223), nitrate:nitrite antiporter NarK: strong evidence
- narJ (b1226), molybdenum cofactor assembly chaperone subunit (δ subunit) of nitrate reductase 1: strong evidence
- narG (b1224), nitrate reductase A, α subunit: strong evidence
- b4408, ncRNA: strong evidence
- aceK (b4016), AceK: strong evidence
- glnH (b0811), glutamine ABC transporter - periplasmic binding protein: strong evidence
- gcd (b0124), quinoprotein glucose dehydrogenase: strong evidence
- fimA (b4314), major type 1 subunit fimbrin (pilin): strong evidence
- aceB (b4014), malate synthase A: strong evidence
- aceA (b4015), isocitrate lyase monomer: strong evidence
- fimB (b4312), regulator for fimA: strong evidence
- fimC (b4316), periplasmic chaperone, required for type 1 fimbriae: strong evidence
- glnQ (b0809), glutamine ABC transporter - ATP binding subunit: strong evidence
- glnP (b0810), glutamine ABC transporter - membrane subunit: strong evidence
- paaZ (b1387), oxepin-CoA hydrolase/3-oxo-5,6-dehydrosuberyl-CoA semialdehyde dehydrogenase: strong evidence
- hipB (b1508), HipB: strong evidence
- paaB (b1389), ring 1,2-phenylacetyl-CoA epoxidase subunit: strong evidence
- paaC (b1390), ring 1,2-phenylacetyl-CoA epoxidase, structural subunit: strong evidence
- paaA (b1388), ring 1,2-phenylacetyl-CoA epoxidase, monooxygenase subunit: strong evidence
- paaF (b1393), predicted 2,3-dehydroadipyl-CoA hydratase: strong evidence
- sufC (b1682), SufC component of SufBCD Fe-S cluster scaffold complex: strong evidence
- paaD (b1391), phenylacetate degradation protein: strong evidence
- paaE (b1392), ring 1,2-phenylacetyl-CoA epoxidase, reductase subunit: strong evidence
- paaJ (b1397), β-ketoadipyl-CoA thiolase: strong evidence
- paaK (b1398), phenylacetate-CoA ligase: strong evidence
- paaH (b1395), 3-hydroxyadipyl-CoA dehydrogenase (NAD+): strong evidence
- paaI (b1396), phenylacetyl-CoA thioesterase: strong evidence
- gltB (b3212), glutamate synthase, large subunit: strong evidence
- hycG (b2719), hydrogenase 3 and formate hydrogenlyase complex, HycG subunit: strong evidence
- dusB (b3260), tRNA-dihydrouridine synthase B: strong evidence
- glcA (b2975), glycolate / lactate:H+ symporter: strong evidence
- adiA (b4117), Adi: strong evidence
- fimD (b4317), FimD monomer: strong evidence
- fimF (b4318), fimbrial morphology: strong evidence
- fimG (b4319), fimbrial morphology: strong evidence
- hypE (b2730), hydrogenase maturation protein, carbamoyl dehydratase: strong evidence
- fimI (b4315), fimbrial protein: strong evidence
- csgD (b1040), CsgD DNA-binding transcriptional dual regulator: strong evidence

Repressed targets (64):
- envZ (b3404), EnvZ: strong evidence
- dmsA (b0894), dimethyl sulfoxide reductase, chain A: strong evidence
- dmsB (b0895), dimethyl sulfoxide reductase, chain B: strong evidence
- rseB (b2571): strong evidence
- rseC (b2570), SoxR and σE factor regulatory protein RseC: strong evidence
- rseA (b2572), anti-sigma factor: strong evidence
- rseD, rpoE leader peptide: strong evidence
- ompR (b3405), OmpR: strong evidence
- ulaD (b4196), 3-keto-L-gulonate 6-phosphate decarboxylase: strong evidence
- ulaE (b4197), L-xylulose 5-phosphate 3-epimerase: strong evidence
- ulaF (b4198), L-ribulose 5-phosphate 4-epimerase: strong evidence
- ulaG (b4192), L-ascorbate 6-phosphate lactonase: strong evidence
- ulaA (b4193), L-ascorbate PTS permease - UlaA subunit: strong evidence
- ulaB (b4194), L-ascorbate PTS permease - UlaB subunit: strong evidence
- ulaC (b4195), L-ascorbate PTS permease: strong evidence
- ompC (b2215), OmpC: strong evidence
- osmE (b1739), osmotically inducible protein OsmE: strong evidence
- osmY (b4376), hyperosmotically inducible periplasmic protein: strong evidence
- nuoB (b2287), NADH:ubiquinone oxidoreductase, chain B: strong evidence
- nuoC (b2286), NADH:ubiquinone oxidoreductase, chain CD: strong evidence
- nuoA (b2288), NADH:ubiquinone oxidoreductase, membrane subunit A: strong evidence
- nuoF (b2284), NADH:ubiquinone oxidoreductase, chain F: strong evidence
- nuoG (b2283), NADH:ubiquinone oxidoreductase, chain G: strong evidence
- nuoE (b2285), NADH:ubiquinone oxidoreductase, chain E: strong evidence
- nuoJ (b2280), NADH:ubiquinone oxidoreductase, membrane subunit J: strong evidence
- nuoK (b2279), NADH:ubiquinone oxidoreductase, membrane subunit K: strong evidence
- nuoH (b2282), NADH:ubiquinone oxidoreductase, membrane subunit H: strong evidence
- nuoI (b2281), NADH:ubiquinone oxidoreductase, chain I: strong evidence
- nuoN (b2276), NADH:ubiquinone oxidoreductase, membrane subunit N: strong evidence
- nuoL (b2278), NADH:ubiquinone oxidoreductase, membrane subunit L: strong evidence
- nuoM (b2277), NADH:ubiquinone oxidoreductase, membrane subunit M: strong evidence
- hemF (b2436), coproporphyrinogen III oxidase: strong evidence
- dmsC (b0896), dimethyl sulfoxide reductase, chain C: strong evidence
- flhC (b1891), FlhC: strong evidence
- flhD (b1892), FlhD: strong evidence
- nmpC (b0553), outer membrane porin protein; locus of qsr prophage: strong evidence
- sodB (b1656), SodB: strong evidence
- rpoE (b2573), RNA polymerase, sigma 24 (sigma E) factor: strong evidence
- sodA (b3908), SodA: strong evidence
- uspB (b3494), predicted universal stress (ethanol tolerance) protein B: strong evidence
- ndh (b1109), NADH:ubiquinone oxidoreductase II: strong evidence
- acs (b4069), acetyl-CoA synthetase (AMP-forming): strong evidence
- tyrP (b1907), tyrosine:H+ symporter TyrP: strong evidence
- glpT (b2240), glycerol-3-phosphate:phosphate antiporter: strong evidence
- tcyJ, cystine ABC transporter periplasmic binding protein: strong evidence
- fliZ (b1921), FliZ DNA-binding transcriptional regulator: strong evidence
- yjcH (b4068), conserved inner membrane protein: strong evidence
- ihfA (b1712), integration host factor (IHF), α subunit: strong evidence
- ihfB (b0912), integration host factor (IHF), β subunit: strong evidence
- fliA (b1922), RNA polymerase, sigma 28 (sigma F) factor: strong evidence
- ubiC (b4039), chorismate lyase: strong evidence
- ubiA (b4040), 4-hydroxybenzoate octaprenyltransferase: strong evidence
- b4439, ncRNA: strong evidence
- mtr (b3161), tryptohan / indole:H+ symporter Mtr: strong evidence
- sdhX, ncRNA: strong evidence
- actP (b4067), acetate/glycolate:cation symporter: strong evidence
- hpt (b0125), hypoxanthine-guanine phosphoribosyltransferase: strong evidence
- amiA (b2435), N-acetylmuramoyl-L-alanine amidase 1: strong evidence
- glpQ (b2239), GlpQ: strong evidence
- plaR, DNA-binding transcriptional repressor PlaR: strong evidence
- sucA (b0726), subunit of E1(0) component of 2-oxoglutarate dehydrogenase: strong evidence
- sucC (b0728), succinyl-CoA synthetase, β subunit: strong evidence
- sucB (b0727), SucB: strong evidence
- sucD (b0729), succinyl-CoA synthetase, α subunit: strong evidence

Targets with both effects (28):
- norW (b2711), NADH:flavorubredoxin reductase: strong evidence
- norV (b2710), flavorubredoxin: strong evidence
- nirD (b3366), nitrite reductase, small subunit: strong evidence
- nirB (b3365), nitrite reductase, large subunit: strong evidence
- ompF (b0929), OmpF: strong evidence
- nirC (b3367), nitrite transporter NirC: strong evidence
- nrfB (b4071), formate-dependent nitrite reductase - penta-heme cytochrome c: strong evidence
- cysG (b3368), CysG: strong evidence
- ilvL (b3766), ilvGEDA operon leader peptide: strong evidence
- ilvM (b3769), IlvM: strong evidence
- carB (b0033), carbamoyl phosphate synthetase, β chain: strong evidence
- ilvE (b3770), IlvE: strong evidence
- ilvD (b3771), IlvD: strong evidence
- carA (b0032), carbamoyl phosphate synthetase, α chain: strong evidence
- ilvG (b4488), pseudo: strong evidence
- nrfF (b4075), activator of formate-dependent nitrite reductase complex: strong evidence
- nrfG (b4076), NrfG: strong evidence
- nrfD (b4073), formate dependent nitrate reductase - NrfD subunit: strong evidence
- nrfE (b4074), formate-dependent nitrite reductase; possible assembly function: strong evidence
- nrfC (b4072), formate-dependent nitrite reductase, 4Fe-4S subunit: strong evidence
- nrfA (b4070), formate dependent nitrite reductase - NrfA subunit: strong evidence
- ilvX (b4669), small protein: strong evidence
- ilvA (b3772), IlvA: strong evidence
- ssuE (b0937), NAD(P)H-dependent FMN reductase: strong evidence
- ssuD (b0935), alkanesulfonate monooxygenase, FMNH2-dependent: strong evidence
- ssuC (b0934), aliphatic sulfonate ABC transporter - membrane subunit: strong evidence
- ssuB (b0933), aliphatic sulfonate ABC transporter - ATP binding subunit: strong evidence
- ssuA (b0936), aliphatic sulfonate ABC transporter - periplasmic binding protein: strong evidence

Targets with no stated sign (1):
- patA (b3073), putrescine aminotransferase: strong evidence
